OptFlux repository model iSR432: Threonine and Lysine Metabolism
Organism: an organism that the file does not name
3 reactions.

reaction | equation | compartment | EC | gene rule | PMID
Lysyl-tRNAsynthetase | ATP C10H12N5O13P3 + lys-L + TRNA(Lys) => AMP C10H12N5O7P + L-Lysine-tRNA (Lys) + Diphosphate | cytosol | 6.1.1.6 | - | -
diaminopimelateepimerase | 26dap-LL <=> Meso-2,6-Diaminoheptanedioate | cytosol | 5.1.1.7 | - | -
Threonyl-tRNAsynthetase | ATP C10H12N5O13P3 + thr-L + TRNA(Thr) => AMP C10H12N5O7P + Diphosphate + L-Threonyl-tRNA(Thr) | cytosol | 6.1.1.3 | - | -